# USH1C
Organism: Homo sapiens

Complexes listed under this subunit:
MYO7B, USH1C [PDB; PDB:5xbf, PDB:5mv8]
Harmonin-SANS complex: USH1G, USH1C [CORUM, PDB, hu.MAP2; PMID 20142502; PDB:3k1r]
Harmonin-CAD23 complex: CDH23, USH1C [CORUM, Compleat, PDB; PMID 19297620, 12407180; PDB:2kbr, PDB:2lsr, PDB:2kbs]